# 3-hydroxy-2-methylpyridine-5-carboxylate,NADPH:oxygen oxidoreductase (ring-opening)
KEGG reaction R03386

[Equation]
3-Hydroxy-2-methylpyridine-5-carboxylate + Oxygen + NADPH + H+ <=> 2-(Acetamidomethylene)succinate + NADP+

[Compounds]
NADPH (C00005, C21H30N7O17P3)
NADP+ (C00006, C21H29N7O17P3)
Oxygen (C00007, O2)
H+ (C00080, H)
2-(Acetamidomethylene)succinate (C01215, C7H9NO5)
3-Hydroxy-2-methylpyridine-5-carboxylate (C01270, C7H7NO3)

[Substrate-product pairs]
NADPH / NADP+ (RC00001)
2-(Acetamidomethylene)succinate / 3-Hydroxy-2-methylpyridine-5-carboxylate (RC00229)

[Pathways]
Vitamin B6 metabolism (map00750)
Microbial metabolism in diverse environments (map01120)

[Enzymes]
3-hydroxy-2-methylpyridine-5-carboxylate monooxygenase (EC 1.14.13.242)

[Orthologs]
2-methyl-3-hydroxypyridine 5-carboxylic acid dioxygenase (mhpco, K18071)

[Comment]
NADH (see R03385)

[Cross-references]
RHEA: 10867
